MNXR207028: reaction in the MetaNetX namespace

Reaction: Tryptophanyl-Isoleucyl-Tryptophan (MNXM1560784) + 2 H2O (WATER) = L-isoleucine (MNXM728337) + 2 L-tryptophan (MNXM741553)
Mass and charge balanced.
Compounds:
- Tryptophanyl-Isoleucyl-Tryptophan (MNXM1560784; vmhM:trpiletrp), C28H33N5O4, charge 0, SMILES CCC(C)C(N=C(O)C(N)CC1=CNC2=CC=CC=C12)C(O)=NC(CC1=CNC2=CC=CC=C12)C(=O)O
- H2O (WATER; mnx:WATER), H2O, charge 0, SMILES [H]O[H]
- L-isoleucine (MNXM728337; chebi:58045), C6H13NO2, charge 0, SMILES CC[C@H](C)[C@H]([NH3+])C(=O)[O-]
- L-tryptophan (MNXM741553; chebi:57912), C11H12N2O2, charge 0, SMILES [NH3+][C@@H](CC1=CNC2=C1C=CC=C2)C(=O)[O-]

The same reaction in each source database:
- VMH TRPILETRPr: 2 Water + Tryptophanyl-Isoleucyl-Tryptophan => L-isoleucine + 2 L-tryptophan
